Organism: Anoxybacillus flavithermus WK1
Source: RegPrecise 3
Regulator type: RNA regulatory element
Size: 3 genes in 2 operons
Method: comparative genomics reconstruction; positions are relative to the first gene's start codon

Regulated operons:
Operon proI
  Element: GTACGAAGCGATGAC... at -257 (score 88.9)
  proI (Aflv_0982): Pyrroline-5-carboxylate reductase (EC 1.5.1.2)
Operon proB-proA
  Element: GAAAAAGGCACGGGA... at -236 (score 86.9)
  proB (Aflv_1272): Glutamate 5-kinase (EC 2.7.2.11)
  proA (Aflv_1271): Gamma-glutamyl phosphate reductase (EC 1.2.1.41)

Regulon: T-box(Pro) regulon
Biological process: Amino acid metabolism
Effector: Pro-tRNA
Regulator family: RF00230
Regulog: T-box(Pro) - Bacillales
